Possible Homo sapiens genes, matched automatically to the figure's text: MTDH, VEGFA, CXCL1, CXCL2, GNA13, SAFB

Caption: Regulation of angiogenesis via the canonical NF-κB pathway in CRC. The extracellular compounds BAY11-7082, crocin, Q8, and PT inhibit the expression of VEGFA by suppressing the phosphorylation of IκB. While GNA13 promotes angiogenesis through the regulation of chemokines production. AP restrains IL-8 production and angiogenesis by inhibiting the degradation of IκB, then prevents NF-κB from entering the nucleus. SAFB targets the promoter of TAK1 in the nucleus and inhibits angiogenesis. The expression of miR-375 can downregulate MTDH level, leading to the inhibitory effect of IκBα on NF-κB. Q8: IUPAC name (E)-2-(2-quinolin-2-yl-vinyl)-benzene-1,4-diol HCl; AP: Andrographolide; PT: Parthenolide; IKK: IκB kinase complex; SAFB: scaffold attachment factor B; MTDH: metadherin.
Paper: Classical Angiogenic Signaling Pathways and Novel Anti-Angiogenic Strategies for Colorectal Cancer. Mengyuan Cao, et al. Curr Issues Mol Biol. 2022 Oct;44(10):4447-4471. PMC9601273, F2
Pathway figure: Classical Angiogenic Signaling Pathways and Novel Anti-Angiogenic Strategies for Colorectal Cancer
